Relations of Homo sapiens GIPR in Comparative Toxicogenomics Database, through Pathway Commons
Pathway Commons computed the links between genes from records about chemicals. Many just mean that two genes share a chemical or a treatment in the cited papers.

GIPR catalyses a step that precedes the step catalysed by CGA [PMID 23071612, 25191754]; CGB3 [PMID 19541795, 25191754]; CGB5 [PMID 19541795, 25191754]; CGB8 [PMID 19541795, 25191754]; LHB [PMID 23071612, 25191754].
GIPR changes the state of ARRB2 [PMID 25191754]; CARM1 [PMID 20360387, 25191754]; DISC1 [PMID 16293762, 25191754]; ESR1 [PMID 20360387, 25191754]; GLP1R [PMID 25191754]; GRK2 [PMID 25191754]; HRH2 [PMID 25191754]; INHBA [PMID 20074812, 25191754]; PDE4B [PMID 16293762, 25191754]; PRL [PMID 20074812, 25191754]; PTK2 [PMID 12826277, 25191754]; RAP1B [PMID 21693435, 25191754]; TFF1 [PMID 20360387, 25191754].
GIPR controls production of 3',5'-cyclic AMP [PMID 25191754].
GIPR is affected by BKM120 [PMID 36139627]; N(alpha)-methyl-L-tryptophan [PMID 31054353]; N-methyl-4-phenylpyridinium [PMID 24810058]; benzo[a]pyrene [PMID 27901495, 32234424]; bisphenol A [PMID 31601247]; cadmium atom [PMID 21694771]; cisplatin [PMID 27392435]; fulvestrant [PMID 31601247]; methylisothiazolinone [PMID 31629900]; rotenone [PMID 32178731]; sotorasib [PMID 36139627]; sunitinib [PMID 31533062]; trametinib [PMID 36139627]; trichostatin A [PMID 28542535]; triclosan [PMID 30510588]; valproic acid [PMID 29154799].
GIPR is in a complex with GIP.